# BioQ regulon

Organism: Kocuria rhizophila DC2201
Source: RegPrecise 3
Regulator type: Transcription factor
Regulation mode: repressor
Size: 5 genes in 2 operons
Method: comparative genomics reconstruction; positions are relative to the first gene's start codon

Regulated operons:
Operon bioB-bioA-bioF-bioD
  Sites: CCTGAACACCGTTCAAT at -26 (score 5.8); ATTGAACAATGTTCAAG at -8 (score 5.6)
  bioB (KRH_02440): Biotin synthase (EC 2.8.1.6)
  bioA (KRH_02450): Adenosylmethionine-8-amino-7-oxononanoate aminotransferase (EC 2.6.1.62)
  bioF (KRH_02460): 8-amino-7-oxononanoate synthase (EC 2.3.1.47)
  bioD (KRH_02470): Dethiobiotin synthetase (EC 6.3.3.3)
Operon bioQ
  Sites: CTTGAACATTGTTCAAT at -271 (score 5.6); ATTGAACGGTGTTCAGG at -253 (score 5.8)
  bioQ (KRH_02430): Biotin repressor, TetR family

Biological process: Biotin biosynthesis
Effector: Biotin
Regulator family: TetR
Regulator locus tag: KRH_02430
Regulog: BioQ - Micrococcineae
